MNXR199163: double-stranded RNA adenine aminohydrolase

Reaction: Adenine in double-stranded RNA + H(+) + H2O = Hypoxanthine in double-stranded RNA + NH4(+)
Mass and charge balanced.
Compounds:
- Adenine in double-stranded RNA (MNXM1560951; keggC:C22573), C20H30N5O19P3*2, charge 0, SMILES [*][C@@H]1O[C@H](COP(=O)(O)O[C@H]2[C@@H](O)[C@H](N3C=NC4=C(N)N=CN=C43)O[C@@H]2COP(=O)(O)O[C@H]2[C@@H](O)[C@H]([*])O[C@@H]2COP(=O)(O)O)[C@@H](O)[C@H]1O
- H(+) (MNXM1; mnx:PROTON), H, charge 1, SMILES [H+]
- H2O (WATER; mnx:WATER), H2O, charge 0, SMILES [H]O[H]
- Hypoxanthine in double-stranded RNA (MNXM1560952; keggC:C22574), C20H29N4O20P3*2, charge 0, SMILES [*][C@@H]1O[C@H](COP(=O)(O)O[C@H]2[C@@H](O)[C@H](N3C=NC4=C3N=CNC4=O)O[C@@H]2COP(=O)(O)O[C@H]2[C@@H](O)[C@H]([*])O[C@@H]2COP(=O)(O)O)[C@@H](O)[C@H]1O
- NH4(+) (MNXM729302; chebi:28938), H4N, charge 1, SMILES [H][N+]([H])([H])[H]
EC numbers: 3.5.4.37 (double-stranded RNA adenine deaminase)

The same reaction in each source database:
- KEGG R13080 (double-stranded RNA adenine aminohydrolase): Adenine in double-stranded RNA + H2O <=> Hypoxanthine in double-stranded RNA + Ammonia
